Organism: Mesorhizobium japonicum (strain LMG 29417 / CECT 9101 / MAFF 303099) (Mesorhizobium loti (strain MAFF 303099))

Sub-pathway: XMP from xanthine
Step 1 of 1: Xanthine-guanine phosphoribosyltransferase, gene gpt (mll0141), UniProt Q98NH3, EC 2.4.2.-, 2.4.2.22
  guanine + 5-phospho-alpha-D-ribose 1-diphosphate => GMP + diphosphate [RHEA:25424]
  xanthine + 5-phospho-alpha-D-ribose 1-diphosphate => XMP + diphosphate [RHEA:10800]
  hypoxanthine + 5-phospho-alpha-D-ribose 1-diphosphate => IMP + diphosphate [RHEA:17973]
  Cofactors: Mg(2+)
  Location: Cell inner membrane; Peripheral membrane protein
  Function: Purine salvage pathway enzyme that catalyzes the transfer of the ribosyl-5-phosphate group from 5-phospho-alpha-D-ribose 1-diphosphate (PRPP) to the N9 position of the 6-oxopurines guanine and xanthine to form the corresponding ribonucleotides GMP (guanosine 5'-monophosphate) and XMP (xanthosine 5'-monophosphate), with the release of PPi. To a lesser extent, also acts on hypoxanthine.
  Evidence for the pathway: by sequence model

Pathway: XMP biosynthesis via salvage pathway (purine metabolism) in Mesorhizobium japonicum (strain LMG 29417 / CECT 9101 / MAFF 303099) (Mesorhizobium loti (strain MAFF 303099)).
